# TAF4
Type: protein
Organism: Homo sapiens
Identifier: O00268
Protein name: Transcription initiation factor TFIID subunit 4

Targets:
TAF4 down-regulates the activity of ATF7 by binding. PMID 15735663
TAF4 is a component of TFIID (complex). PMID 27096372